Organism: Mycobacterium leprae (strain TN)

Sub-pathway: CoA from (R)-pantothenate
Step 1 of 5: Pantothenate kinase, gene coaA (ML1954), UniProt Q9X795, EC 2.7.1.33
  (R)-pantothenate + ATP = (R)-4'-phosphopantothenate + ADP + H(+) [RHEA:16373]
  Location: Cytoplasm
Step 1 of 5: Type III pantothenate kinase, gene coaX (ML0232), UniProt Q9CD56, EC 2.7.1.33
  (R)-pantothenate + ATP = (R)-4'-phosphopantothenate + ADP + H(+) [RHEA:16373]
  Cofactors: NH4(+), K(+)
  Location: Cytoplasm
  Function: Catalyzes the phosphorylation of pantothenate (Pan), the first step in CoA biosynthesis.
  Evidence for the pathway: by sequence model
Step 4 of 5: Phosphopantetheine adenylyltransferase, gene coaD (ML1663), UniProt O69466, EC 2.7.7.3
  (R)-4'-phosphopantetheine + ATP + H(+) = 3'-dephospho-CoA + diphosphate [RHEA:19801]
  Cofactors: Mg(2+)
  Location: Cytoplasm
  Evidence for the pathway: by sequence model
Step 5 of 5: Dephospho-CoA kinase, gene coaE (ML1383), UniProt Q50178, EC 2.7.1.24
  3'-dephospho-CoA + ATP = ADP + CoA + H(+) [RHEA:18245]
  Location: Cytoplasm
  Evidence for the pathway: by sequence model

Pathway: coenzyme A biosynthesis (cofactor biosynthesis) in Mycobacterium leprae (strain TN).
